Topotecan (part 2 of 10)
Rattus norvegicus, Comparative Toxicogenomics Database, MeSH D019772

- [Oxaliplatin co-treated with Topotecan] results in decreased expression of ASS1 mRNA (PMID 25729387)
- [Oxaliplatin co-treated with Topotecan] results in decreased expression of ASXL1 mRNA (PMID 25729387)
- [Oxaliplatin co-treated with Topotecan] results in decreased expression of ATAD2 mRNA (PMID 25729387)
- [Oxaliplatin co-treated with Topotecan] results in decreased expression of ATAD5 mRNA (PMID 25729387)
- [Oxaliplatin co-treated with Topotecan] results in increased expression of ATF3 mRNA (PMID 25729387)
- [Oxaliplatin co-treated with Topotecan] results in increased expression of ATF5 mRNA (PMID 25729387)
- [Oxaliplatin co-treated with Topotecan] results in decreased expression of ATF7IP mRNA (PMID 25729387)
- [Oxaliplatin co-treated with Topotecan] results in decreased expression of ATG10 mRNA (PMID 25729387)
- [Oxaliplatin co-treated with Topotecan] results in decreased expression of ATG4B mRNA (PMID 25729387)
- [Oxaliplatin co-treated with Topotecan] results in decreased expression of ATG4C mRNA (PMID 25729387)
- [Oxaliplatin co-treated with Topotecan] results in decreased expression of ATG4D mRNA (PMID 25729387)
- [Oxaliplatin co-treated with Topotecan] results in decreased expression of ATL2 mRNA (PMID 25729387)
- [Oxaliplatin co-treated with Topotecan] results in increased expression of ATOH8 mRNA (PMID 25729387)
- [Oxaliplatin co-treated with Topotecan] results in decreased expression of ATOSB mRNA (PMID 25729387)
- [Oxaliplatin co-treated with Topotecan] results in decreased expression of ATP11B mRNA (PMID 25729387)
- [Oxaliplatin co-treated with Topotecan] results in increased expression of ATP1B1 mRNA (PMID 25729387)
- [Oxaliplatin co-treated with Topotecan] results in decreased expression of ATP1B2 mRNA (PMID 25729387)
- [Oxaliplatin co-treated with Topotecan] results in decreased expression of ATP2B1 mRNA (PMID 25729387)
- [Oxaliplatin co-treated with Topotecan] results in increased expression of ATP8B1 mRNA (PMID 25729387)
- [Oxaliplatin co-treated with Topotecan] results in decreased expression of ATRNL1 mRNA (PMID 25729387)
- [Oxaliplatin co-treated with Topotecan] results in decreased expression of ATRX mRNA (PMID 25729387)
- [Oxaliplatin co-treated with Topotecan] results in decreased expression of AUNIP mRNA (PMID 25729387)
- [Oxaliplatin co-treated with Topotecan] results in decreased expression of AURKA mRNA (PMID 25729387)
- [Oxaliplatin co-treated with Topotecan] results in decreased expression of AURKB mRNA (PMID 25729387)
- [Oxaliplatin co-treated with Topotecan] results in increased expression of B3GALNT1 mRNA (PMID 25729387)
- [Oxaliplatin co-treated with Topotecan] results in decreased expression of B4GALT6 mRNA (PMID 25729387)
- [Oxaliplatin co-treated with Topotecan] results in increased expression of B4GAT1 mRNA (PMID 25729387)
- [Oxaliplatin co-treated with Topotecan] results in increased expression of BAG2 mRNA (PMID 25729387)
- [Oxaliplatin co-treated with Topotecan] results in increased expression of BAG3 mRNA (PMID 25729387)
- [Oxaliplatin co-treated with Topotecan] results in increased expression of BAMBI mRNA (PMID 25729387)
- [Oxaliplatin co-treated with Topotecan] results in decreased expression of BANF1 mRNA (PMID 25729387)
- [Oxaliplatin co-treated with Topotecan] results in decreased expression of BARD1 mRNA (PMID 25729387)
- [Oxaliplatin co-treated with Topotecan] results in increased expression of BASP1 mRNA (PMID 25729387)
- [Oxaliplatin co-treated with Topotecan] results in decreased expression of BAZ1A mRNA (PMID 25729387)
- [Oxaliplatin co-treated with Topotecan] results in decreased expression of BAZ2B mRNA (PMID 25729387)
- [Oxaliplatin co-treated with Topotecan] results in increased expression of BBC3 mRNA (PMID 25729387)
- [Oxaliplatin co-treated with Topotecan] results in increased expression of BBS9 mRNA (PMID 25729387)
- [Oxaliplatin co-treated with Topotecan] results in decreased expression of BBX mRNA (PMID 25729387)
- [Oxaliplatin co-treated with Topotecan] results in decreased expression of BCAR3 mRNA (PMID 25729387)
- [Oxaliplatin co-treated with Topotecan] results in decreased expression of BCCIP mRNA (PMID 25729387)
- [Oxaliplatin co-treated with Topotecan] results in decreased expression of BCKDHB mRNA (PMID 25729387)
- [Oxaliplatin co-treated with Topotecan] results in decreased expression of BCKDK mRNA (PMID 25729387)
- [Oxaliplatin co-treated with Topotecan] results in decreased expression of BCL11A mRNA (PMID 25729387)
- [Oxaliplatin co-treated with Topotecan] results in increased expression of BCL2A1D mRNA (PMID 25729387)
- [Oxaliplatin co-treated with Topotecan] results in decreased expression of BCL2L13 mRNA (PMID 25729387)
- [Oxaliplatin co-treated with Topotecan] results in increased expression of BCL3 mRNA (PMID 25729387)
- [Oxaliplatin co-treated with Topotecan] results in increased expression of BCL6 mRNA (PMID 25729387)
- [Oxaliplatin co-treated with Topotecan] results in increased expression of BCL9L mRNA (PMID 25729387)
- [Oxaliplatin co-treated with Topotecan] results in decreased expression of BCLAF1 mRNA (PMID 25729387)
- [Oxaliplatin co-treated with Topotecan] results in increased expression of BCO1 mRNA (PMID 25729387)
- [Oxaliplatin co-treated with Topotecan] results in decreased expression of BDH1 mRNA (PMID 25729387)
- [Oxaliplatin co-treated with Topotecan] results in decreased expression of BEX4 mRNA (PMID 25729387)
- [Topotecan co-treated with Oxaliplatin] results in decreased expression of BEX4 mRNA (PMID 25729387)
- [Oxaliplatin co-treated with Topotecan] results in increased expression of BGLAP mRNA (PMID 25729387)
- [Oxaliplatin co-treated with Topotecan] results in increased expression of BGN mRNA (PMID 25729387)
- [Oxaliplatin co-treated with Topotecan] results in increased expression of BHLHE40 mRNA (PMID 25729387)
- [Oxaliplatin co-treated with Topotecan] results in increased expression of BHLHE41 mRNA (PMID 25729387)
- [Oxaliplatin co-treated with Topotecan] results in increased expression of BIRC3 mRNA (PMID 25729387)
- [Oxaliplatin co-treated with Topotecan] results in decreased expression of BIRC5 mRNA (PMID 25729387)
- [Oxaliplatin co-treated with Topotecan] results in decreased expression of BLK mRNA (PMID 25729387)
- [Oxaliplatin co-treated with Topotecan] results in decreased expression of BLM mRNA (PMID 25729387)
- [Oxaliplatin co-treated with Topotecan] results in decreased expression of BLNK mRNA (PMID 25729387)
- [Oxaliplatin co-treated with Topotecan] results in decreased expression of BLTP1 mRNA (PMID 25729387)
- [Oxaliplatin co-treated with Topotecan] results in decreased expression of BLVRB mRNA (PMID 25729387)
- [Oxaliplatin co-treated with Topotecan] results in increased expression of BMP2 mRNA (PMID 25729387)
- [Oxaliplatin co-treated with Topotecan] results in increased expression of BMP4 mRNA (PMID 25729387)
- [Oxaliplatin co-treated with Topotecan] results in increased expression of BMP5 mRNA (PMID 25729387)
- [Oxaliplatin co-treated with Topotecan] results in increased expression of BMP6 mRNA (PMID 25729387)
- [Oxaliplatin co-treated with Topotecan] results in decreased expression of BOLA3 mRNA (PMID 25729387)
- [Oxaliplatin co-treated with Topotecan] results in decreased expression of BPTF mRNA (PMID 25729387)
- [Oxaliplatin co-treated with Topotecan] results in decreased expression of BRCA1 mRNA (PMID 25729387)
- [Oxaliplatin co-treated with Topotecan] results in decreased expression of BRD10 mRNA (PMID 25729387)
- [Oxaliplatin co-treated with Topotecan] results in decreased expression of BRD9 mRNA (PMID 25729387)
- [Oxaliplatin co-treated with Topotecan] results in increased expression of BST2 mRNA (PMID 25729387)
- [Oxaliplatin co-treated with Topotecan] results in decreased expression of BTAF1 mRNA (PMID 25729387)
- [Oxaliplatin co-treated with Topotecan] results in increased expression of BTBD3 mRNA (PMID 25729387)
- [Oxaliplatin co-treated with Topotecan] results in increased expression of BTG2 mRNA (PMID 25729387)
- [Oxaliplatin co-treated with Topotecan] results in decreased expression of BTRC mRNA (PMID 25729387)
- [Oxaliplatin co-treated with Topotecan] results in decreased expression of BUB1 mRNA (PMID 25729387)
- [Oxaliplatin co-treated with Topotecan] results in decreased expression of BUB1B mRNA (PMID 25729387)
- [Oxaliplatin co-treated with Topotecan] results in decreased expression of BUB3 mRNA (PMID 25729387)
- [Oxaliplatin co-treated with Topotecan] results in decreased expression of BZW2 mRNA (PMID 25729387)
- [Oxaliplatin co-treated with Topotecan] results in increased expression of C11H3ORF70 mRNA (PMID 25729387)
- [Oxaliplatin co-treated with Topotecan] results in increased expression of C13H1ORF115 mRNA (PMID 25729387)
- [Oxaliplatin co-treated with Topotecan] results in decreased expression of C13H1ORF21 mRNA (PMID 25729387)
- [Oxaliplatin co-treated with Topotecan] results in increased expression of C19H1ORF198 mRNA (PMID 25729387)
- [Oxaliplatin co-treated with Topotecan] results in decreased expression of C1H9ORF85 mRNA (PMID 25729387)
- [Oxaliplatin co-treated with Topotecan] results in increased expression of C1QB mRNA (PMID 25729387)
- [Oxaliplatin co-treated with Topotecan] results in increased expression of C1QTNF1 mRNA (PMID 25729387)
- [Oxaliplatin co-treated with Topotecan] results in increased expression of C1QTNF2 mRNA (PMID 25729387)
- [Oxaliplatin co-treated with Topotecan] results in increased expression of C1QTNF5 mRNA (PMID 25729387)
- [Oxaliplatin co-treated with Topotecan] results in increased expression of C1R mRNA (PMID 25729387)
- [Oxaliplatin co-treated with Topotecan] results in increased expression of C1S mRNA (PMID 25729387)
- [Oxaliplatin co-treated with Topotecan] results in increased expression of C2 mRNA (PMID 25729387)
- [Oxaliplatin co-treated with Topotecan] results in decreased expression of C2CD5 mRNA (PMID 25729387)
- [Oxaliplatin co-treated with Topotecan] results in increased expression of C3AR1 mRNA (PMID 25729387)
- [Oxaliplatin co-treated with Topotecan] results in decreased expression of C5H1ORF174 mRNA (PMID 25729387)
- [Oxaliplatin co-treated with Topotecan] results in increased expression of C6 mRNA (PMID 25729387)
- [Oxaliplatin co-treated with Topotecan] results in decreased expression of C8H15ORF61 mRNA (PMID 25729387)
- [Oxaliplatin co-treated with Topotecan] results in decreased expression of CAB39L mRNA (PMID 25729387)
- [Oxaliplatin co-treated with Topotecan] results in decreased expression of CACYBP mRNA (PMID 25729387)
- [Oxaliplatin co-treated with Topotecan] results in increased expression of CADM1 mRNA (PMID 25729387)
- [Oxaliplatin co-treated with Topotecan] results in increased expression of CALD1 mRNA (PMID 25729387)
- [Oxaliplatin co-treated with Topotecan] results in increased expression of CALHM6 mRNA (PMID 25729387)
- [Oxaliplatin co-treated with Topotecan] results in increased expression of CALML4 mRNA (PMID 25729387)
- [Oxaliplatin co-treated with Topotecan] results in increased expression of CAMK1 mRNA (PMID 25729387)
- [Oxaliplatin co-treated with Topotecan] results in decreased expression of CAMK2D mRNA (PMID 25729387)
- [Oxaliplatin co-treated with Topotecan] results in decreased expression of CAMSAP2 mRNA (PMID 25729387)
- [Oxaliplatin co-treated with Topotecan] results in increased expression of CAPN3 mRNA (PMID 25729387)
- [Oxaliplatin co-treated with Topotecan] results in decreased expression of CAPRIN1 mRNA (PMID 25729387)
- [Oxaliplatin co-treated with Topotecan] results in decreased expression of CAR1 mRNA (PMID 25729387)
- [Topotecan co-treated with Oxaliplatin] results in decreased expression of CAR1 mRNA (PMID 25729387)
- [Oxaliplatin co-treated with Topotecan] results in decreased expression of CAR2 mRNA (PMID 25729387)
- [Oxaliplatin co-treated with Topotecan] results in increased expression of CAR3 mRNA (PMID 25729387)
- [Oxaliplatin co-treated with Topotecan] results in increased expression of CAR4 mRNA (PMID 25729387)
- [Oxaliplatin co-treated with Topotecan] results in increased expression of CAR8 mRNA (PMID 25729387)
- [Oxaliplatin co-treated with Topotecan] results in decreased expression of CASK mRNA (PMID 25729387)
- [Oxaliplatin co-treated with Topotecan] results in decreased expression of CASP2 mRNA (PMID 25729387)
- [Oxaliplatin co-treated with Topotecan] results in decreased expression of CASP8AP2 mRNA (PMID 25729387)
- [Oxaliplatin co-treated with Topotecan] results in increased expression of CAV1 mRNA (PMID 25729387)
- [Oxaliplatin co-treated with Topotecan] results in increased expression of CAVIN3 mRNA (PMID 25729387)
- [Oxaliplatin co-treated with Topotecan] results in decreased expression of CBFA2T2 mRNA (PMID 25729387)
- [Oxaliplatin co-treated with Topotecan] results in decreased expression of CBLB mRNA (PMID 25729387)
- [Oxaliplatin co-treated with Topotecan] results in decreased expression of CBR4 mRNA (PMID 25729387)
- [Oxaliplatin co-treated with Topotecan] results in decreased expression of CBX1 mRNA (PMID 25729387)
- [Oxaliplatin co-treated with Topotecan] results in decreased expression of CBX3 mRNA (PMID 25729387)
- [Oxaliplatin co-treated with Topotecan] results in decreased expression of CBX5 mRNA (PMID 25729387)
- [Oxaliplatin co-treated with Topotecan] results in decreased expression of CCDC127 mRNA (PMID 25729387)
- [Oxaliplatin co-treated with Topotecan] results in decreased expression of CCDC34 mRNA (PMID 25729387)
- [Oxaliplatin co-treated with Topotecan] results in decreased expression of CCDC6 mRNA (PMID 25729387)
- [Oxaliplatin co-treated with Topotecan] results in decreased expression of CCDC77 mRNA (PMID 25729387)
- [Oxaliplatin co-treated with Topotecan] results in increased expression of CCDC80 mRNA (PMID 25729387)
- [Oxaliplatin co-treated with Topotecan] results in decreased expression of CCDC91 mRNA (PMID 25729387)
- [Oxaliplatin co-treated with Topotecan] results in increased expression of CCDC92 mRNA (PMID 25729387)
- [Oxaliplatin co-treated with Topotecan] results in decreased expression of CCDC93 mRNA (PMID 25729387)
- [Topotecan co-treated with Oxaliplatin] results in increased expression of CCL13 mRNA (PMID 25729387)
- [Oxaliplatin co-treated with Topotecan] results in increased expression of CCL2 mRNA (PMID 25729387)
- [Oxaliplatin co-treated with Topotecan] results in increased expression of CCL20 mRNA (PMID 25729387)
- [Oxaliplatin co-treated with Topotecan] results in increased expression of CCL3 mRNA (PMID 25729387)
- [Oxaliplatin co-treated with Topotecan] results in increased expression of CCL4 mRNA (PMID 25729387)
- [Oxaliplatin co-treated with Topotecan] results in increased expression of CCL5 mRNA (PMID 25729387)
- [Oxaliplatin co-treated with Topotecan] results in increased expression of CCL6 mRNA (PMID 25729387)
- [Oxaliplatin co-treated with Topotecan] results in increased expression of CCL7 mRNA (PMID 25729387)
- [Oxaliplatin co-treated with Topotecan] results in increased expression of CCL9 mRNA (PMID 25729387)
- [Oxaliplatin co-treated with Topotecan] results in increased expression of CCN1 mRNA (PMID 25729387)
- [Oxaliplatin co-treated with Topotecan] results in increased expression of CCN2 mRNA (PMID 25729387)
- [Oxaliplatin co-treated with Topotecan] results in increased expression of CCN4 mRNA (PMID 25729387)
- [Oxaliplatin co-treated with Topotecan] results in decreased expression of CCNA2 mRNA (PMID 25729387)
- [Oxaliplatin co-treated with Topotecan] results in decreased expression of CCNB1 mRNA (PMID 25729387)
- [Oxaliplatin co-treated with Topotecan] results in decreased expression of CCNB2 mRNA (PMID 25729387)
- [Oxaliplatin co-treated with Topotecan] results in increased expression of CCND1 mRNA (PMID 25729387)
- [Oxaliplatin co-treated with Topotecan] results in decreased expression of CCNE1 mRNA (PMID 25729387)
- [Oxaliplatin co-treated with Topotecan] results in decreased expression of CCNE2 mRNA (PMID 25729387)
- [Oxaliplatin co-treated with Topotecan] results in decreased expression of CCNF mRNA (PMID 25729387)
- [Oxaliplatin co-treated with Topotecan] results in increased expression of CCNG1 mRNA (PMID 25729387)
- [Oxaliplatin co-treated with Topotecan] results in decreased expression of CCP110 mRNA (PMID 25729387)
- [Oxaliplatin co-treated with Topotecan] results in increased expression of CCR1 mRNA (PMID 25729387)
- [Oxaliplatin co-treated with Topotecan] results in decreased expression of CCR2 mRNA (PMID 25729387)
- [Oxaliplatin co-treated with Topotecan] results in increased expression of CCR3 mRNA (PMID 25729387)
- [Oxaliplatin co-treated with Topotecan] results in increased expression of CCRL2 mRNA (PMID 25729387)
- [Oxaliplatin co-treated with Topotecan] results in decreased expression of CCT2 mRNA (PMID 25729387)
- [Oxaliplatin co-treated with Topotecan] results in decreased expression of CCT8 mRNA (PMID 25729387)
- [Oxaliplatin co-treated with Topotecan] results in increased expression of CD14 mRNA (PMID 25729387)
- [Oxaliplatin co-treated with Topotecan] results in increased expression of CD151 mRNA (PMID 25729387)
- [Oxaliplatin co-treated with Topotecan] affects the expression of CD200 mRNA (PMID 25729387)
- [Oxaliplatin co-treated with Topotecan] results in increased expression of CD200R1 mRNA (PMID 25729387)
- [Oxaliplatin co-treated with Topotecan] results in increased expression of CD200R1L mRNA (PMID 25729387)
- [Oxaliplatin co-treated with Topotecan] results in decreased expression of CD24 mRNA (PMID 25729387)
- [Oxaliplatin co-treated with Topotecan] results in increased expression of CD247 mRNA (PMID 25729387)
- [Oxaliplatin co-treated with Topotecan] results in increased expression of CD248 mRNA (PMID 25729387)
- [Oxaliplatin co-treated with Topotecan] results in decreased expression of CD36 mRNA (PMID 25729387)
- [Topotecan co-treated with Oxaliplatin] results in decreased expression of CD36 mRNA (PMID 25729387)
- [Oxaliplatin co-treated with Topotecan] results in increased expression of CD3D mRNA (PMID 25729387)
- [Oxaliplatin co-treated with Topotecan] results in increased expression of CD3E mRNA (PMID 25729387)
- [Oxaliplatin co-treated with Topotecan] results in increased expression of CD3G mRNA (PMID 25729387)
- [Oxaliplatin co-treated with Topotecan] results in increased expression of CD5 mRNA (PMID 25729387)
- [Oxaliplatin co-treated with Topotecan] results in increased expression of CD5L mRNA (PMID 25729387)
- [Oxaliplatin co-treated with Topotecan] results in increased expression of CD69 mRNA (PMID 25729387)
- [Oxaliplatin co-treated with Topotecan] results in increased expression of CD7 mRNA (PMID 25729387)
- [Oxaliplatin co-treated with Topotecan] results in increased expression of CD74 mRNA (PMID 25729387)
- [Oxaliplatin co-treated with Topotecan] results in increased expression of CD81 mRNA (PMID 25729387)
- [Oxaliplatin co-treated with Topotecan] results in decreased expression of CD82 mRNA (PMID 25729387)
- [Oxaliplatin co-treated with Topotecan] results in increased expression of CD83 mRNA (PMID 25729387)
- [Oxaliplatin co-treated with Topotecan] results in increased expression of CD86 mRNA (PMID 25729387)
- [Oxaliplatin co-treated with Topotecan] results in increased expression of CD8A mRNA (PMID 25729387)
- [Oxaliplatin co-treated with Topotecan] results in decreased expression of CDADC1 mRNA (PMID 25729387)
- [Oxaliplatin co-treated with Topotecan] results in decreased expression of CDC14A mRNA (PMID 25729387)
- [Oxaliplatin co-treated with Topotecan] results in decreased expression of CDC26 mRNA (PMID 25729387)
- [Oxaliplatin co-treated with Topotecan] results in increased expression of CDC42EP1 mRNA (PMID 25729387)
- [Oxaliplatin co-treated with Topotecan] results in increased expression of CDC42EP2 mRNA (PMID 25729387)
- [Oxaliplatin co-treated with Topotecan] results in decreased expression of CDC42SE2 mRNA (PMID 25729387)
- [Oxaliplatin co-treated with Topotecan] results in decreased expression of CDC45 mRNA (PMID 25729387)
- [Oxaliplatin co-treated with Topotecan] results in decreased expression of CDCA2 mRNA (PMID 25729387)
- [Oxaliplatin co-treated with Topotecan] results in decreased expression of CDCA3 mRNA (PMID 25729387)
- [Oxaliplatin co-treated with Topotecan] results in decreased expression of CDCA4 mRNA (PMID 25729387)
- [Oxaliplatin co-treated with Topotecan] results in decreased expression of CDCA7 mRNA (PMID 25729387)
- [Oxaliplatin co-treated with Topotecan] results in decreased expression of CDCA8 mRNA (PMID 25729387)
- [Oxaliplatin co-treated with Topotecan] results in decreased expression of CDH1 mRNA (PMID 25729387)
- [Oxaliplatin co-treated with Topotecan] results in decreased expression of CDH11 mRNA (PMID 25729387)
- [Oxaliplatin co-treated with Topotecan] results in increased expression of CDH2 mRNA (PMID 25729387)
- [Oxaliplatin co-treated with Topotecan] results in increased expression of CDH5 mRNA (PMID 25729387)
- [Oxaliplatin co-treated with Topotecan] results in decreased expression of CDK1 mRNA (PMID 25729387)
- [Oxaliplatin co-treated with Topotecan] results in decreased expression of CDK13 mRNA (PMID 25729387)
- [Oxaliplatin co-treated with Topotecan] results in increased expression of CDK14 mRNA (PMID 25729387)
- [Oxaliplatin co-treated with Topotecan] results in decreased expression of CDK17 mRNA (PMID 25729387)
- [Oxaliplatin co-treated with Topotecan] results in decreased expression of CDK2 mRNA (PMID 25729387)
- [Oxaliplatin co-treated with Topotecan] results in decreased expression of CDK5RAP2 mRNA (PMID 25729387)
- [Oxaliplatin co-treated with Topotecan] results in decreased expression of CDK8 mRNA (PMID 25729387)
- [Oxaliplatin co-treated with Topotecan] results in decreased expression of CDKAL1 mRNA (PMID 25729387)
- [Oxaliplatin co-treated with Topotecan] results in increased expression of CDKN1A mRNA (PMID 25729387)
- [Oxaliplatin co-treated with Topotecan] results in decreased expression of CDKN1B mRNA (PMID 25729387)
- [Oxaliplatin co-treated with Topotecan] results in increased expression of CDKN1C mRNA (PMID 25729387)
- [Oxaliplatin co-treated with Topotecan] results in decreased expression of CDKN2C mRNA (PMID 25729387)
- [Oxaliplatin co-treated with Topotecan] results in decreased expression of CDKN3 mRNA (PMID 25729387)
- [Oxaliplatin co-treated with Topotecan] results in increased expression of CDO1 mRNA (PMID 25729387)
- [Oxaliplatin co-treated with Topotecan] results in decreased expression of CDR2 mRNA (PMID 25729387)
- [Oxaliplatin co-treated with Topotecan] results in decreased expression of CDT1 mRNA (PMID 25729387)
- [Oxaliplatin co-treated with Topotecan] results in increased expression of CEACAM1 mRNA (PMID 25729387)
- [Oxaliplatin co-treated with Topotecan] results in increased expression of CEBPB mRNA (PMID 25729387)
- [Oxaliplatin co-treated with Topotecan] results in increased expression of CELA1 mRNA (PMID 25729387)
- [Oxaliplatin co-treated with Topotecan] results in decreased expression of CELF2 mRNA (PMID 25729387)
- [Oxaliplatin co-treated with Topotecan] results in increased expression of CEMIP2 mRNA (PMID 25729387)
- [Oxaliplatin co-treated with Topotecan] results in decreased expression of CENPE mRNA (PMID 25729387)
- [Oxaliplatin co-treated with Topotecan] results in decreased expression of CENPF mRNA (PMID 25729387)
- [Oxaliplatin co-treated with Topotecan] results in decreased expression of CENPI mRNA (PMID 25729387)
- [Oxaliplatin co-treated with Topotecan] results in decreased expression of CENPK mRNA (PMID 25729387)
- [Oxaliplatin co-treated with Topotecan] results in decreased expression of CENPL mRNA (PMID 25729387)
- [Oxaliplatin co-treated with Topotecan] results in decreased expression of CENPM mRNA (PMID 25729387)
- [Oxaliplatin co-treated with Topotecan] results in decreased expression of CENPN mRNA (PMID 25729387)
- [Oxaliplatin co-treated with Topotecan] results in decreased expression of CENPQ mRNA (PMID 25729387)
- [Oxaliplatin co-treated with Topotecan] results in decreased expression of CENPT mRNA (PMID 25729387)
- [Oxaliplatin co-treated with Topotecan] results in decreased expression of CENPU mRNA (PMID 25729387)
- [Oxaliplatin co-treated with Topotecan] results in decreased expression of CENPW mRNA (PMID 25729387)
- [Oxaliplatin co-treated with Topotecan] results in decreased expression of CEP128 mRNA (PMID 25729387)
- [Oxaliplatin co-treated with Topotecan] results in decreased expression of CEP170 mRNA (PMID 25729387)
- [Oxaliplatin co-treated with Topotecan] results in decreased expression of CEP250 mRNA (PMID 25729387)
- [Oxaliplatin co-treated with Topotecan] results in decreased expression of CEP295 mRNA (PMID 25729387)
- [Oxaliplatin co-treated with Topotecan] results in decreased expression of CEP41 mRNA (PMID 25729387)
- [Oxaliplatin co-treated with Topotecan] results in decreased expression of CEP57 mRNA (PMID 25729387)
- [Oxaliplatin co-treated with Topotecan] results in decreased expression of CEP57L1 mRNA (PMID 25729387)
- [Oxaliplatin co-treated with Topotecan] results in decreased expression of CEP70 mRNA (PMID 25729387)
- [Oxaliplatin co-treated with Topotecan] results in decreased expression of CEP76 mRNA (PMID 25729387)
- [Oxaliplatin co-treated with Topotecan] results in decreased expression of CEP83 mRNA (PMID 25729387)
- [Oxaliplatin co-treated with Topotecan] results in decreased expression of CERT1 mRNA (PMID 25729387)
- [Oxaliplatin co-treated with Topotecan] results in decreased expression of CFAP36 mRNA (PMID 25729387)
- [Oxaliplatin co-treated with Topotecan] results in decreased expression of CFDP1 mRNA (PMID 25729387)
- [Oxaliplatin co-treated with Topotecan] results in increased expression of CFH mRNA (PMID 25729387)
- [Oxaliplatin co-treated with Topotecan] results in increased expression of CFL2 mRNA (PMID 25729387)
- [Oxaliplatin co-treated with Topotecan] results in increased expression of CHAC1 mRNA (PMID 25729387)
- [Oxaliplatin co-treated with Topotecan] results in decreased expression of CHAC2 mRNA (PMID 25729387)
- [Oxaliplatin co-treated with Topotecan] results in decreased expression of CHAF1A mRNA (PMID 25729387)
- [Oxaliplatin co-treated with Topotecan] results in decreased expression of CHAF1B mRNA (PMID 25729387)
- [Oxaliplatin co-treated with Topotecan] results in decreased expression of CHCHD3 mRNA (PMID 25729387)
- [Oxaliplatin co-treated with Topotecan] results in decreased expression of CHCHD5 mRNA (PMID 25729387)
- [Oxaliplatin co-treated with Topotecan] results in decreased expression of CHCT1 mRNA (PMID 25729387)
- [Oxaliplatin co-treated with Topotecan] results in decreased expression of CHD1 mRNA (PMID 25729387)
- [Oxaliplatin co-treated with Topotecan] results in decreased expression of CHD1L mRNA (PMID 25729387)
- [Oxaliplatin co-treated with Topotecan] results in decreased expression of CHD6 mRNA (PMID 25729387)
- [Oxaliplatin co-treated with Topotecan] results in decreased expression of CHD7 mRNA (PMID 25729387)
- [Oxaliplatin co-treated with Topotecan] results in decreased expression of CHEK1 mRNA (PMID 25729387)
